MIR33A (microRNA 33a)
Signalling relations curated in SPIKE. Organism: Homo sapiens.

- Downstream: MIR33A inhibits (-) ABCA1. Luciferase activity assay [Najafi-Shoushtari 2010, PMID 20466882]